BBX: innate immunity interactions
Curated in InnateDB. Organism: Homo sapiens.

- APP interacts with BBX (physical association). protein array, PMID 21832049